MNXR119577: reaction in the MetaNetX namespace

Reaction: 5,10-methylene-tetrahydromethanopterin (iminium form) + NADP(+) = H(+) + NADPH + 5,10-methenyl-5,6,7,8-tetrahydromethanopterin
Mass and charge balanced.
EC numbers: 1.5.1

The same reaction in each source database:
- MetaCyc RXN-15736: 5,10-methylene-tetrahydromethanopterin (iminium form) + NADP+ = 5,10-methenyltetrahydromethanopterin + NADPH + H+
- ModelSEED rxn43827: NADP + 5,10-methylene-tetrahydromethanopterin (iminium form) = NADPH + H+ + 5,10-Methenyltetrahydromethanopterin
